MNXR111210: 3-methyl-2-oxobutanoate dehydrogenase (2-methylpropanoyl-transferring)

Reaction: thiamine diphosphate + [Dihydrolipoyllysine-residue (2-methylpropanoyl)transferase] S-(2-methylbutanoyl)dihydrolipoyllysine = 2-Methyl-1-hydroxybutyl-ThPP + Enzyme N6-(lipoyl)lysine
Not balanced or not checked.
Compounds:
- thiamine diphosphate (MNXM256; chebi:58937), C12H16N4O7P2S, charge -2, SMILES CC1=NC(N)=C(C[N+]2=CSC(CCOP(=O)([O-])OP(=O)([O-])[O-])=C2C)C=N1
- [Dihydrolipoyllysine-residue (2-methylpropanoyl)transferase] S-(2-methylbutanoyl)dihydrolipoyllysine (MNXM738206; keggC:C15979), C13H24NO2S2*, charge 0, SMILES [*]NC(=O)CCCC[C@@H](S)CCSC(=O)[C@@H](C)CC
- 2-Methyl-1-hydroxybutyl-ThPP (MNXM739352; chebi:80223), C17H29N4O8P2S, charge 1, SMILES CC[C@H](C)C(O)C1=[N+](CC2=C(N)N=C(C)N=C2)C(C)=C(CCOP(=O)(O)OP(=O)(O)O)S1
- Enzyme N6-(lipoyl)lysine (MNXM741250; keggC:C15972), C8H14NOS2*, charge 0, SMILES [*]NC(=O)CCCC[C@@H]1CCSS1
EC numbers: 1.2.4.4 (3-methyl-2-oxobutanoate dehydrogenase (2-methylpropanoyl-transferring))

The same reaction in each source database:
- KEGG R07604: 2-Methyl-1-hydroxybutyl-ThPP + Enzyme N6-(lipoyl)lysine <=> [Dihydrolipoyllysine-residue (2-methylpropanoyl)transferase] S-(2-methylbutanoyl)dihydrolipoyllysine + Thiamin diphosphate
